Cellular toxicity induced by nanoparticles (NPs)
Plant Responses to Nanoparticle Stress. Zahed Hossain, et al. Int J Mol Sci. 2015 Nov;16(11):26644-26653. PMC4661839, F1

Cellular toxicity induced by nanoparticles (NPs). Exposure to NPs potentially leads to toxic side effects such as enhanced ROS generation, disruption of redox homeostasis, lipid peroxidation, impaired mitochondrial function, and membrane damage. Upward arrows indicate increased and downward arrows indicate decreased protein abundance in response to NPs stress, respectively. Dotted arrow represents shikimate pathway, a common biosynthetic route for the synthesis of aromatic amino acids. Abbreviations: APX, ascorbate peroxidase; AsA, reduced ascorbate; DAHP, 3-deoxy-D-arabino-heptulosonate-7-phosphate; DHAR, dehydroascorbate reductase; ETC, electron transport chain; H2O2, hydrogen peroxide; MDA, malondialdehyde; MDAR, monodehydroascorbate reductase; PS, photosystem; QR, quinone reductase; ROS, reactive oxygen species; SKS4, SKU5 similar 4 protein; SOD, superoxide dismutase; Trx, thioredoxin.
